A compound

Properties
Formula: C25H40NO8P
Exact mass: 513.2492
Mol weight: 513.56
Sequence: 0 Chd  1 Mad  2 Mak  3 Mak  4 Etd  5 Mak  6 Etk  7 Man
Type: PK
Organism: Streptomyces sp. HK803
Gene: 0-1 plm1 [UP:Q6V1M8]; 2-3 plm2-3 [UP:Q6V1M7]; 4 plm4 [UP:Q6V1P0]; 5 plm5 [UP:Q6V1N9]; 6 plm6 [UP:Q6V1N8]; 7 plm7 [UP:Q6V1N7]

This compound is Phoslactomycin B.
KEGG compound C15710

Cross-references
CAS: 122856-26-2
PubChem: 47205036
ChEBI: 80042
KNApSAcK: C00017683
J-GLOBAL: J410.809D
